# The Parkinson's disease TMEM230 (TMEM230) Family (TC 9.B.232)

Transporter Classification Database family. Class 9: Incompletely Characterized Transport Systems; subclass 9.B: Putative transport proteins. 11 transport systems.

9.B.232.1.1  TMEM230 of 120 aas and 2 TMSs. Mutants in this protein give rise to Parkinson's disease and defects in synaptic vesicle trafficking (Deng et al. 2016).
Example: TMEM230 of Homo sapiens
Protein: TMEM230 (Q96A57) - Transmembrane protein 230 - Homo sapiens (Human) - 2 TMS - Membrane / Multi-pass membrane protein

9.B.232.1.2  Uncharacterized TMEM230 homologue of 86 aas and 2 TMSs.
Example: UP of Chlorella variabilis (Green alga)
Protein: CHLNCDRAFT_133589 (E1Z3E7) - Uncharacterized protein - Chlorella variabilis (Green alga) - 2 TMS

9.B.232.1.3  Uncharacterized TMEM230 homologue of 114 aas and 2 TMSs
Example: UP of Guillardia theta
Protein: GUITHDRAFT_155646 (L1IFR6) - Uncharacterized protein - Guillardia theta CCMP2712 - 2 TMS

9.B.232.1.4  Uncharacterized TMEM230 homologue of 115 aas and 2 TMSs
Example: UP of Trichinella spiralis (Trichina worm)
Protein: E5SAN1 - Transmembrane protein - Trichinella spiralis (Trichina worm) - 2 TMS

9.B.232.1.5  Uncharacterized TMEM230 homologue of 179 aas and 2 TMSs.
Example: UP of Musca domestica (House fly)
Protein: T1P8Q1 - Uncharacterized protein - Musca domestica (House fly) - 2 TMS

9.B.232.1.6  Uncharacterized TMEM230 homologue of 170 aas and 2 TMSs.
Example: UP of Drosophila melanogaster (Fruit fly)
Protein: CG12025 (Q9W073) - RH22148p - Drosophila melanogaster (Fruit fly) - 2 TMS

9.B.232.1.7  Uncharacterized UPF0414 transmembrane protein C20orf30 like protein of119 aas and 2 TMSs.
Example: UP of Chelonia mydas (Green sea-turtle) (Chelonia agassizi)
Protein: M7B4T6 - UPF0414 transmembrane protein C20orf30 like protein - Chelonia mydas (Green sea-turtle) - 2 TMS

9.B.232.1.8  Transmembrane protein 134, TMEM134, of 195 aas and 2 TMSs.
Example: TMEM134 of Homo sapiens
Protein: TMEM134 (Q9H6X4) - Transmembrane protein 134 - Homo sapiens (Human) - 2 TMS - Membrane / Multi-pass membrane protein

9.B.232.1.9  Uncharacterized membrane protein of 140 aas and 2 TMSs.
Example: UP of Tetrahymena thermophila
Protein: TTHERM_00943020 (Q22DH8) - Transmembrane protein, putative - Tetrahymena thermophila (strain SB210) - 2 TMS

9.B.232.2.1  Uncharacterized protein of 129 aas and 2 TMSs.
Example: UP of Trypanosoma cruzi
Protein: Q4CPH8 - Uncharacterized protein - Trypanosoma cruzi (strain CL Brener) - 2 TMS

9.B.232.2.2  Uncharacterized protein of 190 aas and 2 TMSs.
Example: UP of Leishmania mexicana
Protein: LMXM_29_2790 (E9B152) - Uncharacterized protein - Leishmania mexicana (strain MHOM/GT/2001/U1103) - 2 TMS